# hsa-miR-21a-5p

Organism: Homo sapiens
Source: miRTarBase
Content: experimentally tested microRNA to target interactions; genes are those of the organism named

Repressed targets with strong evidence (1):
- STAT3 (signal transducer and activator of transcription 3): Luciferase reporter assay, Western blotting, qRT-PCR (site UUGUUCUGGAGUCAGAUAAGCUC); PMID 35259844
